Organism: Homo sapiens
Source: UniProt tissue, tissue

Members (8):
1. ADM2, FABP6, GPBAR1, INSL5, MPTX1, PGLYRP2, PGLYRP3, REG4

Category: Descending colon